BMP8A (bone morphogenetic protein 8a)
Signalling relations curated in SPIKE. Organism: Homo sapiens.

- Member of: BMPs (family)